Organism: Prosthecochloris vibrioformis DSM 265
Source: RegPrecise 3
Regulator type: Transcription factor
Regulation mode: repressor
Size: 2 genes in 1 operons
Method: comparative genomics reconstruction; positions are relative to the first gene's start codon

Regulated operons:
Operon groS-groL
  Site: TTAGCACTCATCGTTTCCGAGTGCTAA at -100 (score 7.1)
  groS (Cvib_0585): Heat shock protein 60 family co-chaperone GroES
  groL (Cvib_0586): Heat shock protein 60 family chaperone GroEL

Regulon: HrcA regulon
Biological process: Heat shock response
Effector: Heat shock
Regulator family: HrcA
Regulator locus tag: Cvib_1314
Regulog: HrcA - Chlorobiales
